One subsystem of OptFlux repository model iCM925, a genome-scale metabolic model of an organism that the file does not name: 26 reactions and 13 genes.

reaction | equation | compartment | EC | gene rule | PMID
DXPRI | 2me4p + nadp <=> dxyl5p + h + nadph | cytoplasm | - | Cbei_1195 | -
1-deoxy-D-xylulose 5-phosphate synthase | g3p + h + pyr => co2 + dxyl5p | cytoplasm | 2.2.1.7 | Cbei_1706 | -
2-C-methyl-D-erythritol 4-phosphate cytidylyltransferase | 2me4p + ctp + h => 4c2me + ppi | cytoplasm | 2.7.7.60 | Cbei_0129 | -
4-(cytidine 5'-diphospho)-2-C-methyl-D-erythritol kinase | 4c2me + atp => 2p4c2me + adp + h | cytoplasm | 2.7.1.148 | Cbei_0394 | -
2-C-methyl-D-erythritol 2,4-cyclodiphosphate synthase | 2p4c2me => 2mecdp + cmp | cytoplasm | 4.6.1.12 | Cbei_0297 | -
MECDPDH3 | 2mecdp + fdxrd + h => fdxox + h2mb4p + h2o | cytoplasm | - | Cbei_1197 | -
DMADPDH | h + h2mb4p + nadph => dmpp + h2o + nadp | cytoplasm | - | Cbei_2545 | -
Dimethylallyltranstransferase | dmpp + ipdp => grdp + ppi | cytoplasm | 2.5.1.1 | Cbei_1705 or Cbei_2969 | -
Geranyltranstransferase | grdp + ipdp => frdp + ppi | cytoplasm | 2.5.1.10 | Cbei_1705 or Cbei_2969 | -
Trans,trans,cis-geranylgeranyl diphosphate synthase | frdp + ipdp => ppi + ttc-ggdp | cytoplasm | 2.5.1.- | Cbei_1192 or Cbei_1282 | -
GGDPT | ipdp + ttc-ggdp => ppi + ptppp | cytoplasm | - | Cbei_1192 | -
PTPPPT | ipdp + ptppp => hxppp + ppi | cytoplasm | - | Cbei_1192 | -
HXPPPT | hxppp + ipdp => hptppp + ppi | cytoplasm | - | Cbei_1192 | -
HPTPPPT | hptppp + ipdp => otppp + ppi | cytoplasm | - | Cbei_1192 | -
OTPPPT | ipdp + otppp => nnppp + ppi | cytoplasm | - | Cbei_1192 | -
NNPPPT | ipdp + nnppp => dcppp + ppi | cytoplasm | - | Cbei_1192 | -
DCPPPT | dcppp + ipdp => ppi + udcpdp | cytoplasm | - | Cbei_1192 or Cbei_1282 | -
IPDP | 7 ipdp + ttc-ggdp => 7 ppi + udcpdp | cytoplasm | - | Cbei_1192 or Cbei_1282 | -
Isopentenyl-diphosphate D-isomerase | ipdp <=> dmpp | cytoplasm | 5.3.3.2 | Cbei_3081 | -
1-hydroxy-2-methyl-2-(E)-butenyl 4-diphosphate reductase (dmpp) | h + h2mb4p + nadh => dmpp + h2o + nad | cytoplasm | 1.17.1.2 | Cbei_2545 | -
IPDPOR | h + h2mb4p + nadph => h2o + ipdp + nadp | cytoplasm | - | Cbei_2545 | -
GFDPS | ggdp + ipdp => gfdp + ppi | cytoplasm | - | Cbei_2455 | -
HEXDPS | gfdp + ipdp => hexdp + ppi | cytoplasm | - | Cbei_2455 | -
Trans-hexaprenyltranstransferase | hexdp + ipdp => hepdp + ppi | cytoplasm | 2.5.1.- | Cbei_2455 | -
1-hydroxy-2-methyl-2-(E)-butenyl 4-diphosphate reductase (ipdp) | h + h2mb4p + nadh => h2o + ipdp + nad | cytoplasm | 1.17.1.2 | Cbei_2545 | -
PROTDIS | 2mecdp + protdith => h + h2mb4p + h2o + protdis | cytoplasm | - | Cbei_1197 | -

Subsystem: Terpenoid backbone biosynthesis